Organism: Homo sapiens
Source: miRTarBase
Content: experimentally tested microRNA to target interactions; genes are those of the organism named

Repressed targets with strong evidence (1):
- PPP2R2A (protein phosphatase 2 regulatory subunit Balpha): Luciferase reporter assay, Western blot (site UUUUAAAUUAAAUACAGCUCAUU); PMID 26297546

Weak evidence from HITS-CLIP, PMID 19536157 (3):
TTC33, CD209, HOOK3

Weak evidence from HITS-CLIP, PMID 23313552 (7):
- ANKRD13A (ankyrin repeat domain 13A)
- CAV1 (caveolin 1)
- CEMIP2 (cell migration inducing hyaluronidase 2)
- CYBRD1 (cytochrome b reductase 1)
- MTMR12 (myotubularin related protein 12)
- PDHB (pyruvate dehydrogenase E1 subunit beta)
- ZNF616 (zinc finger protein 616)

Weak evidence from HITS-CLIP, PMID 23706177 (1):
TRMT9B

Weak evidence from HITS-CLIP, PMID 23824327 (5):
ACO1 CCT4 DDHD1 FOXP1 PITPNM3

Weak evidence from PAR-CLIP, PMID 20371350 (5):
DGKE PBX2P1 POTEG POTEM ZNF268

Weak evidence from PAR-CLIP, PMID 21572407 (7):
- BOLA3 (bolA family member 3)
- LRIG3 (leucine rich repeats and immunoglobulin like domains 3)
- MDM2 (MDM2 proto-oncogene)
- PHLPP2 (PH domain and leucine rich repeat protein phosphatase 2)
- RACGAP1 (Rac GTPase activating protein 1)
- SDHD (succinate dehydrogenase complex subunit D)
- TMTC3 (transmembrane O-mannosyltransferase targeting cadherins 3)

Weak evidence from PAR-CLIP, PMID 22012620 (5):
- PHTF2 (putative homeodomain transcription factor 2)
- CLEC12B (C-type lectin domain family 12 member B)
- STXBP4 (syntaxin binding protein 4)
- SAR1B (secretion associated Ras related GTPase 1B)
- ZBTB49 (zinc finger and BTB domain containing 49)

Weak evidence from PAR-CLIP, PMID 22100165 (6):
- ABLIM1 (actin binding LIM protein 1)
- MTX3 (metaxin 3)
- PTGER3 (prostaglandin E receptor 3)
- SERPINB3 (serpin family B member 3)
- SERPINB4 (serpin family B member 4)
- TMX1 (thioredoxin related transmembrane protein 1)

Weak evidence from PAR-CLIP, PMID 22291592 (1):
ZBTB40

Weak evidence from PAR-CLIP, PMID 23446348 (8):
RBM28, POLR3A, RPL27A, TRIM73, SLC24A4, C1orf220, TRIM74, ZNF791

Weak evidence from PAR-CLIP, PMID 23592263 (7):
CAND1, CCND1, CHML, DYRK3, IL10RA, RO60, SERAC1

Weak evidence from PAR-CLIP, PMID 24398324 (1):
H2BC5

Weak evidence from PAR-CLIP, PMID 26701625 (2):
RPL41, ULBP2

Weak evidence from PAR-CLIP, PMID 27292025 (1):
ZNF431

microRNA: hsa-miR-556-5p
